Drug: Deterenol hydrochloride (USAN)
KEGG drug D03700

Properties:
Formula: C11H17NO2. HCl
Exact mass: 231.1026
Mol weight: 231.72

Efficacy:
Antiglaucoma

Comment:
Adrenergic (ophthalmic)

Cross-references:
CAS: 23239-36-3
PubChem: 17397793
LigandBox: D03700
NIKKAJI: J365.040E
